Organism: Haemophilus parasuis SH0165
Source: RegPrecise 3
Regulator type: RNA regulatory element
Size: 4 genes in 1 operons
Method: comparative genomics reconstruction; positions are relative to the first gene's start codon

Regulated operons:
- ribD-ribE-ribBA-ribH. Element: TTAATCTTCAGGGCA... at -377 (score 106.1). Genes: ribD (HAPS_1134): Diaminohydroxyphosphoribosylaminopyrimidine deaminase (EC 3.5.4.26) / 5-amino-6-(5-phosphoribosylamino)uracil reductase (EC 1.1.1.193); ribE (HAPS_1135): Riboflavin synthase alpha chain (EC 2.5.1.9); ribBA (HAPS_1136): 3,4-dihydroxy-2-butanone 4-phosphate synthase / GTP cyclohydrolase II (EC 3.5.4.25); ribH (HAPS_1137): 6,7-dimethyl-8-ribityllumazine synthase (EC 2.5.1.9).

Regulon: FMN regulon
Biological process: Riboflavin biosynthesis
Effector: Flavin mononucleotide
Regulator family: RF00050
Regulog: FMN - Pasteurellales
